Apicoplast FeS assembly

Organism: Plasmodium falciparum 3D7
Source: Malaria Parasite Metabolic Pathways (MPMP)

Category: Biochemistry > Cofactors & Other Substances

Proteins in the map:
- PF3D7_0206100: cysteine desulfuration protein SufE
- PF3D7_0522700: iron-sulfur cluster assembly protein SUFA
- PF3D7_0921400: NifU-like scaffold protein
- PF3D7_1103400: sulfur cluster assembly protein SufD
